Candidate Homo sapiens genes, from OCR of the figure and alias matching: MMP7, BAK1, MMP3, MMP20, MMP8, MMP2, MMP9, BAX, BCL2, MCL1, MMP10, MMP24, MMP19, MMP12, MMP28, MMP23B, MMP11, MMP21, BCL2L11, MMP14, MMP15, MMP17, MMP1, MMP27, MMP25, MMP13, MMP16

Caption: ABT-199 treatment releases Bim from Bcl-2. In sensitive cells, there is an inadequate amount of Mcl-1 to sequester all of the released Bim, resulting in free Bim, which can then activate the canonical apoptosis pathway. In ABT-199-resistant cells, the Bim released from Bcl-2 is sequestered by Mcl-1, stabilizing Mcl-1, and ultimately resulting in survival in the ABT-199-resistant cells. In the combined drug treatment, addition of daunorubicin or cytarabine abolishes Mcl-1 stabilization induced by ABT-199. This results in decreased sequestration of Bim, and allows for activation of Bax/Bak, resulting in apoptosis.
Paper: Binding of released Bim to Mcl-1 is a mechanism of intrinsic resistance to ABT-199 which can be overcome by combination with daunorubicin or cytarabine in AML cells. Xiaojia Niu, et al. Clin Cancer Res. ;22(17):4440-4451. PMC5010519, F6
Pathway figure: Binding of released Bim to Mcl-1 is a mechanism of intrinsic resistance to ABT-199 which can be overcome by combination with daunorubicin or cytarabine in AML cells
